C20822
KEGG compound C20822
Also called: Carbapenem biosynthesis intermediate 3

## Properties
* Formula: C10H14N2O3S
* Exact mass: 242.0725
* Mol weight: 242.30

## Reactions
* C20818 <=> C20822 (R10753)
* C20822 <=> C20823 (R10754)
* C20822 <=> Northienamycin (R10756)

## Pathways
* Carbapenem biosynthesis (map00332)
* Biosynthesis of secondary metabolites (map01110)

## Cross-references
* PubChem: 254741288
* ChEBI: 176936
